Pathway: UMP biosynthesis via de novo pathway
Organism: Shigella boydii serotype 4 (strain Sb227)

Class: Pyrimidine metabolism

Sub-pathway: (S)-dihydroorotate from bicarbonate
Step 2 of 3: Aspartate carbamoyltransferase catalytic subunit, gene pyrB (SBO_4201), UniProt Q31TI1, EC 2.1.3.2
  carbamoyl phosphate + L-aspartate = N-carbamoyl-L-aspartate + phosphate + H(+) [RHEA:20013]
  Function: Catalyzes the condensation of carbamoyl phosphate and aspartate to form carbamoyl aspartate and inorganic phosphate, the committed step in the de novo pyrimidine nucleotide biosynthesis pathway.
  Evidence for the pathway: by sequence model
Step 3 of 3: Dihydroorotase, gene pyrC (SBO_2002), UniProt Q31ZB7, EC 3.5.2.3
  (S)-dihydroorotate + H2O = N-carbamoyl-L-aspartate + H(+) [RHEA:24296]
  Cofactors: Zn(2+)
  Evidence for the pathway: by sequence model

Sub-pathway: orotate from (S)-dihydroorotate (quinone route)
Step 1 of 1: Dihydroorotate dehydrogenase (quinone), gene pyrD (SBO_2286), UniProt Q31YK8, EC 1.3.5.2
  (S)-dihydroorotate + a quinone = orotate + a quinol [RHEA:30187]
  Cofactors: FMN
  Location: Cell membrane; Peripheral membrane protein
  Function: Catalyzes the conversion of dihydroorotate to orotate with quinone as electron acceptor.
  Evidence for the pathway: by sequence model

Sub-pathway: UMP from orotate
Step 1 of 2: Orotate phosphoribosyltransferase, gene pyrE (SBO_3644), UniProt Q31UY4, EC 2.4.2.10
  orotidine 5'-phosphate + diphosphate = orotate + 5-phospho-alpha-D-ribose 1-diphosphate [RHEA:10380]
  Cofactors: Mg(2+)
  Function: Catalyzes the transfer of a ribosyl phosphate group from 5-phosphoribose 1-diphosphate to orotate, leading to the formation of orotidine monophosphate (OMP).
  Evidence for the pathway: by sequence model
Step 2 of 2: Orotidine 5'-phosphate decarboxylase, gene pyrF (SBO_1783), UniProt Q31ZX5, EC 4.1.1.23
  orotidine 5'-phosphate + H(+) = UMP + CO2 [RHEA:11596]
  Evidence for the pathway: by sequence model
